Receptor: IL31RA+OSMR
Organism: Homo sapiens

Ligands in cell-cell communication lists:
IL31 (Interleukin-31): listed by CellChatDB (via LIANA), CellChatDB v2, Cellinker (via LIANA), ICELLNET (via LIANA), ICELLNET v2, LIANA consensus, OmniPath ligrecextra; IL6 signalling; secreted signaling; KEGG: hsa04060; Cytokine: type 1; stimulation; PMID 18926762, 25054142, 15184896